Candidate Homo sapiens genes, from OCR of the figure and alias matching: TLR4, IL18, IL6, MMP2, TNF, MMP9, TIMP2

Caption: Schematic representation of the study aim. High fat diet (HFD) causes gut dysbiosis (via decreased short chain fatty acids (SCFA) and Bacteroides, and increased Firmicutes and Proteobacteria) resulting in increased lipopolysaccharide (LPS) production and LPS/TLR4 pathway activation in the oral cavity and gastrointestinal tract. Consequently, molecular remodeling occurs by increasing proinflammatory cytokines (IL-1β, IL-6, and TNF-α) and matrix metalloproteinases (MMP-2 and MMP-9). Due to the mentioned consequences, functional remodeling occurs, by an increase of proinflammatory cytokines, RANKL, and the decrease of OPG. Osteoclastogenesis and alveolar bone loss are promoted by disturbance in expression and activity of MMPs, matrix degradation, and gingival blood flow. This together cause periodontal disease and possibility of tooth loss. Probiotics maids mitigate all these consequences.
Paper: High Fat Diet Dysbiotic Mechanism of Decreased Gingival Blood Flow. Dragana Stanisic, et al. Front Physiol. 2021;12:625780. PMC7965981, F1
Pathway figure: High Fat Diet Dysbiotic Mechanism of Decreased Gingival Blood Flow
